all trans undecaprenyl diphosphate biosynthesis (MetaCyc pathway; reactions matched in BKMS-react)

1. (2E,6E)-farnesyl diphosphate + 8 isopentenyl diphosphate = 8 diphosphate + ditrans,octacis-undecaprenyl diphosphate
   enzyme: ditrans,polycis-undecaprenyl-diphosphate synthase [(2E,6E)-farnesyl-diphosphate specific] (EC 2.5.1.31) [Escherichia coli K-12 ispU];  (EC 2.5.1.M1)
   note: 8-step reaction   see R05555+R08748+R08749+R08750+R08751+R08752+R08753+R07269; natural substrates
   ids: KEGG R06447; MetaCyc RXN-8999,RXN-9138; SABIO-RK 12133; BRENDA BR47468
Gene names in square brackets are Swiss-Prot proteins with that EC number.